iJO1366: Alanine and Aspartate Metabolism
Organism: Escherichia coli str. K-12 substr. MG1655
9 reactions and 12 genes.

1. Alanine racemase, EC 5.1.1.1
   L-Alanine <=> D-Alanine  (cytosol)
   Genes: dadX [b1190] or alr [b4053]

2. D-Amino acid dehydrogenase, EC 1.4.99.1
   D-Alanine + FAD + H2O => FADH2 + Ammonium + Pyruvate  (cytosol)
   Genes: dadA [b1189]

3. L-alanine transaminase, EC 2.6.1.2
   2-Oxoglutarate + L-Alanine <=> L-Glutamate + Pyruvate  (cytosol)
   Genes: alaA [b2290] or alaC [b2379]

4. Aspartate transaminase, EC 2.6.1.1
   2-Oxoglutarate + L-Aspartate <=> L-Glutamate + Oxaloacetate  (cytosol)
   Genes: aspC [b0928]

5. L-asparaginase, EC 3.5.1.38, 3.5.5.4, 3.5.1.1
   L-Asparagine + H2O => L-Aspartate + Ammonium  (periplasm)
   Genes: ansB [b2957]

6. L-asparaginase, EC 3.5.1.38, 3.5.5.4, 3.5.1.1
   L-Asparagine + H2O => L-Aspartate + Ammonium  (cytosol)
   Genes: ansA [b1767] or iaaA [b0828]

7. Asparagine synthase (glutamine-hydrolysing), EC 6.3.5.4
   L-Aspartate + ATP + L-Glutamine + H2O => AMP + L-Asparagine + L-Glutamate + H+ + Diphosphate  (cytosol)
   Genes: asnB [b0674]

8. Asparagine synthetase, EC 6.3.1.1, 6.3.5.4
   L-Aspartate + ATP + Ammonium => AMP + L-Asparagine + H+ + Diphosphate  (cytosol)
   Genes: asnA [b3744]

9. L-aspartase, EC 4.3.1.1
   L-Aspartate => Fumarate + Ammonium  (cytosol)
   Genes: aspA [b4139]